Relations of Homo sapiens isomaltose in Recon X, through Pathway Commons
These relations were computed from reaction records, so a cited paper may support only one of the underlying steps.

isomaltose is produced from D-glucopyranose [PMID 17194452].
isomaltose is used to produce D-glucopyranose [PMID 17194452].